4-nitrocatechol
Sus scrofa, Comparative Toxicogenomics Database, MeSH C001833

Interactions in context:
- 2-aminoacetophenone inhibits the reaction [[CYP2E1 protein results in increased hydroxylation of 4-nitrophenol] which results in increased chemical synthesis of 4-nitrocatechol] (PMID 30599194)
- [CYP2E1 protein results in increased hydroxylation of 4-nitrophenol] which results in increased chemical synthesis of 4-nitrocatechol (PMID 30599194)
- Skatole inhibits the reaction [[CYP2E1 protein results in increased hydroxylation of 4-nitrophenol] which results in increased chemical synthesis of 4-nitrocatechol] (PMID 30599194)
